Gna14 (MGI:MGI:95769)
Organism: Mus musculus
Type: Gene Ontology causal activity model

Annotated activities:
- Gna14 has GTPase activity [sequence alignment: PMID 2508088]
- Gna14 acts causally upstream of or within G protein-coupled receptor signaling pathway [sequence alignment: PMID 2508088]
Other statements:
- Gna14 (part of heterotrimeric G-protein complex) [sequence alignment: PMID 2508088]